# Trimipramine maleate (JAN/USP)
KEGG drug D02408
Also called: Surmontil (TN)

## Properties
* Formula: C20H26N2. C4H4O4
* Exact mass: 410.2206
* Mol weight: 410.51

## Efficacy
* Antidepressant, Serotonin-noradrenaline reuptake inhibitor (SNRI)

## Diseases
* Depression

## Targets
* SLC6A2 (NAT1)
* SLC6A4 (HTT)

## Pathways of the targets
* Synaptic vesicle cycle (hsa04721)
* Serotonergic synapse (hsa04726)

## Class
* Neuropsychiatric agent
* DG01730  Non-selective monoamine reuptake inhibitor
* DG01728  Tricyclic antidepressant

## Classification
* Anatomical Therapeutic Chemical (ATC) classification > N NERVOUS SYSTEM > N06 PSYCHOANALEPTICS > N06A ANTIDEPRESSANTS > N06AA Non-selective monoamine reuptake inhibitors > N06AA06 Trimipramine
* USP drug classification > Antidepressants > Tricyclics > Trimipramine
* Therapeutic category of drugs in Japan > 1  Agents affecting nervous system and sensory organs > 11  Agents affecting central nervous system > 117  Psychotropics > 1174  Imipramines
* Drug groups > Neuropsychiatric agent > DG01730  Non-selective monoamine reuptake inhibitor > DG00931  Trimipramine
* Drug groups > Neuropsychiatric agent > DG01728  Tricyclic antidepressant > DG00931  Trimipramine
* Drug classes > Neuropsychiatric agent > DG01730  Non-selective monoamine reuptake inhibitor
* Target-based classification of drugs > Transporters > Solute carrier family > SLC6 > SLC6A2 (NAT1)
* Target-based classification of drugs > Transporters > Solute carrier family > SLC6 > SLC6A4 (HTT)
* Pharmacogenomic biomarkers [br08341.html] > Polymorphisms and mutations affecting drug response

## Comment
* Same as: C14029
* Therapeutic category: 1174
* ATC code: N06AA06
* Chemical structure group: DG00931
* Product (DG00931): D02408<JP/US>

## Cross-references
* CAS: 521-78-8
* PubChem: 7849466
* ChEBI: 35030
* LigandBox: D02408
* J-GLOBAL: J345.199B
